Organism: Streptomyces coelicolor (strain ATCC BAA-471 / A3(2) / M145)

Member: FO synthase, gene fbiC (SCO4429), UniProt Q9KZZ7, EC 4.3.1.32, 2.5.1.147
  5-amino-6-(D-ribitylamino)uracil + L-tyrosine + S-adenosyl-L-methionine = 5-amino-5-(4-hydroxybenzyl)-6-(D-ribitylimino)-5,6-dihydrouracil + 2-iminoacetate + 5'-deoxyadenosine + L-methionine + H(+) [RHEA:55200]
  5-amino-5-(4-hydroxybenzyl)-6-(D-ribitylimino)-5,6-dihydrouracil + S-adenosyl-L-methionine = 7,8-didemethyl-8-hydroxy-5-deazariboflavin + 5'-deoxyadenosine + L-methionine + NH4(+) + H(+) [RHEA:55204]
  Cofactors: [4Fe-4S] cluster

Pathway: coenzyme F0 biosynthesis (cofactor biosynthesis) in Streptomyces coelicolor (strain ATCC BAA-471 / A3(2) / M145).
